PRKAG1, protein kinase, AMP-activated, gamma 1 non-catalytic subunit (Homo sapiens)
============================================================

Lipid-related gene in the LIPID MAPS Proteome Database (LMP000944). Gene ID 5571. UniProt P54619.

Synonyms: AMPKG
Alternate names: 5'-AMP-activated protein kinase subunit gamma-1;,AMPK gamma1; AMPK gamma-1 chain', "5'-AMP-activated protein kinase, gamma-1 subunit
Map Location: 12q12-q14
Summary: The protein encoded by this gene is a regulatory subunit of the AMP-activated protein kinase (AMPK). AMPK is a heterotrimer consisting of an alpha catalytic subunit, and non-catalytic beta and gamma subunits. AMPK is an important energy-sensing enzyme that monitors cellular energy status. In response to cellular metabolic stresses, AMPK is activated, and thus phosphorylates and inactivates acetyl-CoA carboxylase (ACC) and beta-hydroxy beta-methylglutaryl-CoA reductase (HMGCR), key enzymes involved in regulating de novo biosynthesis of fatty acid and cholesterol. This subunit is one of the gamma regulatory subunits of AMPK. Alternatively spliced transcript variants encoding distinct isoforms have been observed. [provided by RefSeq, Jul 2008]
Function: AMP/ATP-binding subunit of AMP-activated protein kinase (AMPK), an energy sensor protein kinase that plays a key role in regulating cellular energy metabolism. In response to reduction of intracellular ATP levels, AMPK activates energy-producing pathways and inhibits energy-consuming processes: inhibits protein, carbohydrate and lipid biosynthesis, as well as cell growth and proliferation. AMPK acts via direct phosphorylation of metabolic enzymes, and by longer-term effects via phosphorylation of transcription regulators. Also acts as a regulator of cellular polarity by remodeling the actin cytoskeleton; probably by indirectly activating myosin. Gamma non-catalytic subunit mediates binding to AMP, ADP and ATP, leading to activate or inhibit AMPK
Ptm: Phosphorylated by ULK1 and ULK2; leading to negatively regulate AMPK activity and suggesting the existence of a regulatory feedback loop between ULK1, ULK2 and AMPK.
Similarity: Belongs to the 5'-AMP-activated protein kinase gamma subunit family.
Similarity: Contains 4 CBS domains. {ECO
Subunit: AMPK is a heterotrimer of an alpha catalytic subunit (PRKAA1 or PRKAA2), a beta (PRKAB1 or PRKAB2) and a gamma non- catalytic subunits (PRKAG1, PRKAG2 or PRKAG3). Interacts with FNIP1 and FNIP2. {ECO
KEGG pathways: AMPK signaling pathway; FoxO signaling pathway; Non-alcoholic fatty liver disease (NAFLD); Oxytocin signaling pathway
GO function: ADP binding (ISS); AMP binding (ISS); ATP binding (ISS); cAMP-dependent protein kinase activity (TAS); cAMP-dependent protein kinase regulator activity (TAS); protein kinase activity (IDA); protein kinase binding (IDA)
GO process: cell cycle arrest (TAS); fatty acid biosynthetic process (IEA); insulin receptor signaling pathway (TAS); membrane organization (TAS); positive regulation of gene expression (IDA); positive regulation of protein kinase activity (TAS); protein heterooligomerization (IEA); protein phosphorylation (IDA); regulation of glycolytic process (TAS); signal transduction (TAS); spermatogenesis (TAS)
GO component: AMP-activated protein kinase complex (ISS); cytosol (TAS); extracellular vesicular exosome (IDA); membrane (IDA); nucleus (IEA)
Domains: CBS domain